Prostanoid biosynthetic pathway
Neuroinflammation and J2 prostaglandins: linking impairment of the ubiquitin-proteasome pathway and mitochondria to neurodegeneration. Maria E. Figueiredo-Pereira, et al. Front Mol Neurosci. 2014;7:104. PMC4292445, F1

Prostanoid biosynthetic pathway. Arachidonic acid is converted via a two-step process (cyclooxygenation and hydroperoxidation) by cyclooxygenase enzymes COX-1 or COX-2 into the unstable prostaglandin PGH2. COX-1 is constitutively expressed while COX-2 is mostly an inducible enzyme that is upregulated under stress conditions. Non-steroidal anti-inflammatory drugs (NSAIDs) block the activities of both enzymes while Coxibs are selective COX-2 inhibitors. PGH2 is then converted to prostanoid products (PGE2, PGF2α, PGD2, PGI2, and TXA2) by specific prostaglandin synthases that differ in their cell type distribution. Of these products, PGD2 is highly unstable (estimated brain half-life of 1.1 min) resulting in the non-enzymatic formation of J2 prostaglandins.
